A lipid-related gene of Homo sapiens (LIPID MAPS Proteome Database).

Summary: Apoliprotein (apo) A-IV gene contains 3 exons separated by two introns. A sequence polymorphism has been identified in the 3'UTR of the third exon. The primary translation product is a 396-residue preprotein which after proteolytic processing is secreted its primary site of synthesis, the intestine, in association with chylomicron particles. Although its precise function is not known, apo A-IV is a potent activator of lecithin-cholesterol acyltransferase in vitro. [provided by RefSeq, Jul 2008]
Function: May have a role in chylomicrons and VLDL secretion and catabolism. Required for efficient activation of lipoprotein lipase by ApoC-II; potent activator of LCAT. Apoa-IV is a major component of HDL and chylomicrons.
Ptm: Phosphorylation sites are present in the extracellular medium.
Similarity: Belongs to the apolipoprotein A1/A4/E family. {ECO:0000305}.
Subcellular Location: Secreted.
Subunit: Homodimer. {ECO:0000269 PubMed:22579246}.
Tissue Specificity: Synthesized primarily in the intestine and secreted in plasma.
KEGG pathways: Fat digestion and absorption; Vitamin digestion and absorption
Reactome pathways: Amyloids; Chylomicron-mediated lipid transport; Disease; Diseases associated with visual transduction; Lipid digestion, mobilization, and transport; Lipoprotein metabolism; Metabolism; Metabolism of lipids and lipoproteins; Retinoid metabolism and transport; Signal Transduction; Visual phototransduction
GO function: antioxidant activity (IDA); cholesterol transporter activity (IDA); copper ion binding (IDA); lipid binding (IMP); lipid transporter activity (TAS); phosphatidylcholine binding (IDA); phosphatidylcholine-sterol O-acyltransferase activator activity (IDA); protein homodimerization activity (IDA)
GO process: cholesterol efflux (IDA); cholesterol homeostasis (IDA); cholesterol metabolic process (IDA); chylomicron assembly (TAS); chylomicron remodeling (IC); high-density lipoprotein particle remodeling (IC); hydrogen peroxide catabolic process (IDA); innate immune response in mucosa (IDA); leukocyte cell-cell adhesion (IDA); lipid homeostasis (IDA); lipid transport (IDA); lipoprotein metabolic process (TAS); multicellular organismal lipid catabolic process (IDA); negative regulation of plasma lipoprotein particle oxidation (IDA); phosphatidylcholine metabolic process (IDA); phospholipid efflux (IDA); phototransduction, visible light (TAS); positive regulation of cholesterol esterification (IDA); positive regulation of fatty acid biosynthetic process (IDA); positive regulation of lipoprotein lipase activity (IDA); positive regulation of triglyceride catabolic process (IDA); protein-lipid complex assembly (IMP); regulation of cholesterol transport (IDA); regulation of intestinal cholesterol absorption (IEA); removal of superoxide radicals (IDA); response to lipid hydroperoxide (IDA); response to stilbenoid (IEA); retinoid metabolic process (TAS); reverse cholesterol transport (IDA); small molecule metabolic process (TAS); very-low-density lipoprotein particle remodeling (IDA)
GO component: blood microparticle (IDA); chylomicron (IDA); cytosol (TAS); early endosome (TAS); endoplasmic reticulum lumen (TAS); extracellular region (NAS); extracellular space (IDA); extracellular vesicular exosome (IDA); high-density lipoprotein particle (IDA); very-low-density lipoprotein particle (IDA)
Domains: Apolipoprotein A/E

The entry described above is APOA4, apolipoprotein A-IV (Homo sapiens).